Pathway: glutathione biosynthesis
Organism: Buchnera aphidicola subsp. Acyrthosiphon pisum (strain APS) (Acyrthosiphon pisum symbiotic bacterium)

Class: Sulfur metabolism

Sub-pathway: glutathione from L-cysteine and L-glutamate
Step 1 of 2: Glutamate--cysteine ligase, gene gshA (BU407), UniProt P57485, EC 6.3.2.2
  L-cysteine + L-glutamate + ATP = gamma-L-glutamyl-L-cysteine + ADP + phosphate + H(+) [RHEA:13285]
Step 2 of 2: Glutathione synthetase, gene gshB (BU547), UniProt P57612, EC 6.3.2.3
  gamma-L-glutamyl-L-cysteine + glycine + ATP = glutathione + ADP + phosphate + H(+) [RHEA:13557]
  Cofactors: Mg(2+), Mn(2+)
  Evidence for the pathway: by sequence model
